TMEM98 (Homo sapiens): relations recorded in Comparative Toxicogenomics Database
This database curates links between chemicals and genes. Its gene-to-gene pairs are inferred by rule, often only because both genes are linked to the same chemical, so the cited papers may not show a direct effect.

TMEM98 has its expression controlled by NOG [PMID 27188386]; PPARA [PMID 19710929].
TMEM98 is affected by 17beta-estradiol [PMID 23019147]; CGP 52608 [PMID 28238834]; CH-223191 [PMID 28655636]; N(alpha)-methyl-L-tryptophan [PMID 31054353]; aflatoxin B1 [PMID 30157460]; benzo[a]pyrene [PMID 27901495]; bisphenol A [PMID 25047013, 30903817]; butanal [PMID 26079696]; cisplatin [PMID 27392435]; cobalt dichloride [PMID 19320972]; copper(II) sulfate [PMID 19549813]; cyclosporin A [PMID 20106945, 25562108, 27989131]; cytarabine [PMID 21198554]; diazinon [PMID 22964155]; dorsomorphin [PMID 27188386]; folic acid [PMID 21867686, 25629700]; hydrogen peroxide [PMID 20044591]; paracetamol [PMID 26690555]; pentanal [PMID 26079696]; phenobarbital [PMID 19159669]; pirinixic acid [PMID 19710929]; potassium chromate [PMID 22714537]; sunitinib [PMID 31533062]; trichostatin A [PMID 24935251, 26272509, 27188386]; tunicamycin [PMID 22378314].
TMEM98 is affected by valproic acid [PMID 25979313, 29154799].
TMEM98 is in a complex with RORA.